L-arginine biosynthesis in Synechococcus sp. (strain WH7803)

Class: Amino-acid biosynthesis

Sub-pathway: L-arginine from L-ornithine and carbamoyl phosphate
Step 2 of 3: Argininosuccinate synthase, gene argG (SynWH7803_2519), UniProt A5GPT0, EC 6.3.4.5
  L-citrulline + L-aspartate + ATP = 2-(N(omega)-L-arginino)succinate + AMP + diphosphate + H(+) [RHEA:10932]
  Location: Cytoplasm
  Evidence for the pathway: by sequence model
Step 3 of 3: Argininosuccinate lyase, gene argH (SynWH7803_0013), UniProt A5GHM4, EC 4.3.2.1
  2-(N(omega)-L-arginino)succinate = fumarate + L-arginine [RHEA:24020]
  Location: Cytoplasm
  Evidence for the pathway: by sequence model

Sub-pathway: N(2)-acetyl-L-ornithine from L-glutamate
Step 2 of 4: Acetylglutamate kinase, gene argB (SynWH7803_0614), UniProt A5GJC5, EC 2.7.2.8
  N-acetyl-L-glutamate + ATP = N-acetyl-L-glutamyl 5-phosphate + ADP [RHEA:14629]
  Location: Cytoplasm
  Function: Catalyzes the ATP-dependent phosphorylation of N-acetyl-L-glutamate.
  Evidence for the pathway: by sequence model
